Gluconeogenesis in Idiomarina loihiensis (strain ATCC BAA-735 / DSM 15497 / L2-TR)

Class: Carbohydrate biosynthesis

Member: Fructose-1,6-bisphosphatase class 1, gene fbp (IL2262), UniProt Q5QVR9, EC 3.1.3.11
  beta-D-fructose 1,6-bisphosphate + H2O = beta-D-fructose 6-phosphate + phosphate [RHEA:11064]
  Cofactors: Mg(2+)
  Location: Cytoplasm
  Evidence for the pathway: by sequence model
Member: Phosphoenolpyruvate carboxykinase (ATP), gene pckA (IL0273), UniProt Q5QUN4, EC 4.1.1.49
  oxaloacetate + ATP = phosphoenolpyruvate + ADP + CO2 [RHEA:18617]
  Cofactors: Mn(2+)
  Location: Cytoplasm
  Evidence for the pathway: by sequence model
Member: Glucose-6-phosphate isomerase, gene pgi (IL0570), UniProt Q5QWW0, EC 5.3.1.9
  alpha-D-glucose 6-phosphate = beta-D-fructose 6-phosphate [RHEA:11816]
  Location: Cytoplasm
  Function: Catalyzes the reversible isomerization of glucose-6-phosphate to fructose-6-phosphate.
  Evidence for the pathway: by sequence model
Member: Triosephosphate isomerase, gene tpiA (IL0972), UniProt Q5R0R3, EC 5.3.1.1
  D-glyceraldehyde 3-phosphate = dihydroxyacetone phosphate [RHEA:18585]
  Location: Cytoplasm
  Function: Involved in the gluconeogenesis. Catalyzes stereospecifically the conversion of dihydroxyacetone phosphate (DHAP) to D-glyceraldehyde-3-phosphate (G3P).
  Evidence for the pathway: by sequence model
